MNXR201302: reaction in the MetaNetX namespace

Reaction: UDP (MNXM1102128) + N(4)-{beta-D-GlcNAc-(1->2)-[beta-D-GlcNAc-(1->4)]-alpha-D-Man-(1->3)-[alpha-D-Man-(1->3)-{alpha-D-Man-(1->6)}-alpha-D-Man-(1->6)]-beta-D-Man-(1->4)-beta-D-GlcNAc-(1->4)-beta-D-GlcNAc}-asparaginyl-[protein] (MNXM1563303) = UDP-N-acetyl-alpha-D-glucosamine (MNXM1104529) + N(4)-{beta-D-GlcNAc-(1->2)-alpha-D-Man-(1->3)-[alpha-D-Man-(1->3)-{alpha-D-Man-(1->6)}-alpha-D-Man-(1->6)]-beta-D-Man-(1->4)-beta-D-GlcNAc-(1->4)-beta-D-GlcNAc}-asparaginyl-[protein] (MNXM1563302)
Not balanced or not checked.

The same reaction in each source database:
- Rhea 69631: N(4)-{beta-D-GlcNAc-(1->2)-alpha-D-Man-(1->3)-[alpha-D-Man-(1->3)-{alpha-D-Man-(1->6)}-alpha-D-Man-(1->6)]-beta-D-Man-(1->4)-beta-D-GlcNAc-(1->4)-beta-D-GlcNAc}-asparaginyl-[protein] + UDP-N-acetyl-alpha-D-glucosamine = N(4)-{beta-D-GlcNAc-(1->2)-[beta-D-GlcNAc-(1->4)]-alpha-D-Man-(1->3)-[alpha-D-Man-(1->3)-{alpha-D-Man-(1->6)}-alpha-D-Man-(1->6)]-beta-D-Man-(1->4)-beta-D-GlcNAc-(1->4)-beta-D-GlcNAc}-asparaginyl-[protein] + UDP + H(+)
